Relations of Homo sapiens STIM1-AS1 in Comparative Toxicogenomics Database, through Pathway Commons

STIM1-AS1 is affected by aristolochic acid A [PMID 33212167].